# pef1

Organism: Schizosaccharomyces pombe
Source: Gene Ontology annotations (PomBase)

Targets (1):
- rad21 (SPCC338.17c), mitotic cohesin complex non-SMC subunit Rad21: target of cyclin-dependent protein serine/threonine kinase activity, experiment, during or as part of negative regulation of sister chromatid cohesion, PMID 31895039

Regulator gene: SPCC16C4.11, cyclin-dependent protein kinase Pho85/PhoA-like Pef1
